FAM154A: innate immunity interactions
Curated in InnateDB. Organism: Homo sapiens.

- FAM154A interacts with ACTN2 (physical association). two hybrid, PMID 25416956